Pyridostigmine Bromide
Danio rerio, Comparative Toxicogenomics Database, MeSH D011729

Effects on cell and tissue processes:
- Pyridostigmine Bromide inhibits the reaction [O,O-diethyl O-3,5,6-trichloro-2-pyridyl phosphate results in increased head development], in Head (PMID 27655295)
